smarcd2 (ZFIN:ZDB-GENE-080215-1)
GO-CAM causal activity model. Organism: Danio rerio.

Annotated activities:
- smarcd2 acts causally upstream of or within hematopoietic progenitor cell differentiation [mutant phenotype: PMID 24240475]
- smarcd2 acts causally upstream of or within neutrophil differentiation [mutant phenotype: PMID 28369036]